thpo (ZFIN:ZDB-GENE-110510-1)
Organism: Danio rerio
Type: Gene Ontology causal activity model

Annotated activities:
- thpo acts causally upstream of or within common myeloid progenitor cell proliferation [direct assay: PMID 24869937]
- thpo acts causally upstream of or within thrombocyte differentiation [direct assay: PMID 24869937]